Organism: Bacillus cereus ATCC 14579
Source: RegPrecise 3
Regulator type: Transcription factor
Regulation mode: repressor
Size: 10 genes in 3 operons
Method: comparative genomics reconstruction; positions are relative to the first gene's start codon

Regulated operons:
- bioY1. Site: ATGTTAAC-(16)-GTTAACAT at 107 (score 8.7). Genes: bioY1 (BC4917): Substrate-specific component BioY of biotin ECF transporter.
- bioA-bioD-bioF-bioH-bioC-bioB. Site: ATGTTAAC-(15)-GTTAACAT at -45 (score 8.7). Genes: bioA (BC4119): Adenosylmethionine-8-amino-7-oxononanoate aminotransferase (EC 2.6.1.62); bioD (BC4118): Dethiobiotin synthetase (EC 6.3.3.3); bioF (BC4117): 8-amino-7-oxononanoate synthase (EC 2.3.1.47); bioH (BC4116): Biotin synthesis protein bioH; bioC (BC4115): SAM-dependent methyltransferase; bioB (BC4114): Biotin synthase (EC 2.8.1.6).
- bioY2-yhfT-yhfS. Sites: TTGTAAAC-(15)-GTTGACAA at -111 (score 8.6); ATGTTACC-(15)-GTTTACAA at -46 (score 7.7). Genes: bioY2 (BC3629): Substrate-specific component BioY of biotin ECF transporter; yhfT (BC3628): Long-chain-fatty-acid--CoA ligase (EC 6.2.1.3); yhfS (BC3627): Acetyl-CoA acetyltransferase (EC 2.3.1.9).

Regulon: BirA regulon
Biological process: Biotin biosynthesis
Effector: Biotin
Regulator family: BirA
Regulator locus tag: BC1537
Regulog: BirA - Bacillales
